PathWhiz transport with no transporter recorded (Mus musculus)

PE(18:0/18:1(11Z)): Endoplasmic Reticulum Membrane <=> Mitochondrial Inner Membrane
PS(18:0/18:1(9Z)): Endoplasmic Reticulum Membrane => Mitochondrial Inner Membrane
PE(18:0/18:1(9Z)): Endoplasmic Reticulum Membrane <=> Mitochondrial Inner Membrane
PS(18:0/18:2(9Z,12Z)): Endoplasmic Reticulum Membrane => Mitochondrial Inner Membrane
PE(18:0/18:2(9Z,12Z)): Endoplasmic Reticulum Membrane <=> Mitochondrial Inner Membrane
PS(18:0/18:3(6Z,9Z,12Z)): Endoplasmic Reticulum Membrane => Mitochondrial Inner Membrane
PE(18:0/18:3(6Z,9Z,12Z)): Endoplasmic Reticulum Membrane <=> Mitochondrial Inner Membrane
PS(18:0/18:3(9Z,12Z,15Z)): Endoplasmic Reticulum Membrane => Mitochondrial Inner Membrane
PE(18:0/18:3(9Z,12Z,15Z)): Endoplasmic Reticulum Membrane <=> Mitochondrial Inner Membrane
PS(18:0/18:4(6Z,9Z,12Z,15Z)): Endoplasmic Reticulum Membrane => Mitochondrial Inner Membrane
PE(18:0/18:4(6Z,9Z,12Z,15Z)): Endoplasmic Reticulum Membrane <=> Mitochondrial Inner Membrane
PS(18:0/20:0): Endoplasmic Reticulum Membrane => Mitochondrial Inner Membrane
PE(18:0/20:0): Endoplasmic Reticulum Membrane <=> Mitochondrial Inner Membrane
PS(18:0/20:1(11Z)): Endoplasmic Reticulum Membrane => Mitochondrial Inner Membrane
PE(18:0/20:1(11Z)): Endoplasmic Reticulum Membrane <=> Mitochondrial Inner Membrane
PS(18:0/20:2(11Z,14Z)): Endoplasmic Reticulum Membrane => Mitochondrial Inner Membrane
PE(18:0/20:2(11Z,14Z)): Endoplasmic Reticulum Membrane <=> Mitochondrial Inner Membrane
PS(18:0/20:3(5Z,8Z,11Z)): Endoplasmic Reticulum Membrane => Mitochondrial Inner Membrane
PE(18:0/20:3(5Z,8Z,11Z)): Endoplasmic Reticulum Membrane <=> Mitochondrial Inner Membrane
PS(18:0/20:3(8Z,11Z,14Z)): Endoplasmic Reticulum Membrane => Mitochondrial Inner Membrane
PE(18:0/20:3(8Z,11Z,14Z)): Endoplasmic Reticulum Membrane <=> Mitochondrial Inner Membrane
PS(18:0/20:4(5Z,8Z,11Z,14Z)): Endoplasmic Reticulum Membrane => Mitochondrial Inner Membrane
PE(18:0/20:4(5Z,8Z,11Z,14Z)): Endoplasmic Reticulum Membrane <=> Mitochondrial Inner Membrane
PS(18:0/20:4(8Z,11Z,14Z,17Z)): Endoplasmic Reticulum Membrane => Mitochondrial Inner Membrane
PE(18:0/20:4(8Z,11Z,14Z,17Z)): Endoplasmic Reticulum Membrane <=> Mitochondrial Inner Membrane
PS(18:0/20:5(5Z,8Z,11Z,14Z,17Z)): Endoplasmic Reticulum Membrane => Mitochondrial Inner Membrane
PE(18:0/20:5(5Z,8Z,11Z,14Z,17Z)): Endoplasmic Reticulum Membrane <=> Mitochondrial Inner Membrane
PS(18:0/22:0): Endoplasmic Reticulum Membrane => Mitochondrial Inner Membrane
PE(18:0/22:0): Endoplasmic Reticulum Membrane <=> Mitochondrial Inner Membrane
PS(18:0/22:1(13Z)): Endoplasmic Reticulum Membrane => Mitochondrial Inner Membrane
PE(18:0/22:1(13Z)): Endoplasmic Reticulum Membrane <=> Mitochondrial Inner Membrane
PS(18:0/22:2(13Z,16Z)): Endoplasmic Reticulum Membrane => Mitochondrial Inner Membrane
PE(18:0/22:2(13Z,16Z)): Endoplasmic Reticulum Membrane <=> Mitochondrial Inner Membrane
PS(18:0/22:4(7Z,10Z,13Z,16Z)): Endoplasmic Reticulum Membrane => Mitochondrial Inner Membrane
PE(18:0/22:4(7Z,10Z,13Z,16Z)): Endoplasmic Reticulum Membrane <=> Mitochondrial Inner Membrane
PS(18:0/22:5(4Z,7Z,10Z,13Z,16Z)): Endoplasmic Reticulum Membrane => Mitochondrial Inner Membrane
PE(18:0/22:5(4Z,7Z,10Z,13Z,16Z)): Endoplasmic Reticulum Membrane <=> Mitochondrial Inner Membrane
PS(18:0/22:5(7Z,10Z,13Z,16Z,19Z)): Endoplasmic Reticulum Membrane => Mitochondrial Inner Membrane
PE(18:0/22:5(7Z,10Z,13Z,16Z,19Z)): Endoplasmic Reticulum Membrane <=> Mitochondrial Inner Membrane
PS(18:0/22:6(4Z,7Z,10Z,13Z,16Z,19Z)): Endoplasmic Reticulum Membrane => Mitochondrial Inner Membrane
PE(18:0/22:6(4Z,7Z,10Z,13Z,16Z,19Z)): Endoplasmic Reticulum Membrane <=> Mitochondrial Inner Membrane
PS(18:0/24:0): Endoplasmic Reticulum Membrane => Mitochondrial Inner Membrane
PE(18:0/24:0): Endoplasmic Reticulum Membrane <=> Mitochondrial Inner Membrane
PS(18:0/24:1(15Z)): Endoplasmic Reticulum Membrane => Mitochondrial Inner Membrane
PE(18:0/24:1(15Z)): Endoplasmic Reticulum Membrane <=> Mitochondrial Inner Membrane
PS(18:1(11Z)/18:1(11Z)): Endoplasmic Reticulum Membrane => Mitochondrial Inner Membrane
PE(18:1(11Z)/18:1(11Z)): Endoplasmic Reticulum Membrane <=> Mitochondrial Inner Membrane
PS(18:1(11Z)/18:1(9Z)): Endoplasmic Reticulum Membrane => Mitochondrial Inner Membrane
PE(18:1(11Z)/18:1(9Z)): Endoplasmic Reticulum Membrane <=> Mitochondrial Inner Membrane
PS(18:1(11Z)/18:2(9Z,12Z)): Endoplasmic Reticulum Membrane => Mitochondrial Inner Membrane
PE(18:1(11Z)/18:2(9Z,12Z)): Endoplasmic Reticulum Membrane <=> Mitochondrial Inner Membrane
PS(18:1(11Z)/18:3(6Z,9Z,12Z)): Endoplasmic Reticulum Membrane => Mitochondrial Inner Membrane
PE(18:1(11Z)/18:3(6Z,9Z,12Z)): Endoplasmic Reticulum Membrane <=> Mitochondrial Inner Membrane
PS(18:1(11Z)/18:3(9Z,12Z,15Z)): Endoplasmic Reticulum Membrane => Mitochondrial Inner Membrane
PE(18:1(11Z)/18:3(9Z,12Z,15Z)): Endoplasmic Reticulum Membrane <=> Mitochondrial Inner Membrane
PS(18:1(11Z)/18:4(6Z,9Z,12Z,15Z)): Endoplasmic Reticulum Membrane => Mitochondrial Inner Membrane
PE(18:1(11Z)/18:4(6Z,9Z,12Z,15Z)): Endoplasmic Reticulum Membrane <=> Mitochondrial Inner Membrane
PS(18:1(11Z)/20:0): Endoplasmic Reticulum Membrane => Mitochondrial Inner Membrane
PE(18:1(11Z)/20:0): Endoplasmic Reticulum Membrane <=> Mitochondrial Inner Membrane
PS(18:1(11Z)/20:1(11Z)): Endoplasmic Reticulum Membrane => Mitochondrial Inner Membrane
PE(18:1(11Z)/20:1(11Z)): Endoplasmic Reticulum Membrane <=> Mitochondrial Inner Membrane
PS(18:1(11Z)/20:2(11Z,14Z)): Endoplasmic Reticulum Membrane => Mitochondrial Inner Membrane
PE(18:1(11Z)/20:2(11Z,14Z)): Endoplasmic Reticulum Membrane <=> Mitochondrial Inner Membrane
PS(18:1(11Z)/20:3(5Z,8Z,11Z)): Endoplasmic Reticulum Membrane => Mitochondrial Inner Membrane
PE(18:1(11Z)/20:3(5Z,8Z,11Z)): Endoplasmic Reticulum Membrane <=> Mitochondrial Inner Membrane
PS(18:1(11Z)/20:3(8Z,11Z,14Z)): Endoplasmic Reticulum Membrane => Mitochondrial Inner Membrane
PE(18:1(11Z)/20:3(8Z,11Z,14Z)): Endoplasmic Reticulum Membrane <=> Mitochondrial Inner Membrane
PS(18:1(11Z)/20:4(5Z,8Z,11Z,14Z)): Endoplasmic Reticulum Membrane => Mitochondrial Inner Membrane
PE(18:1(11Z)/20:4(5Z,8Z,11Z,14Z)): Endoplasmic Reticulum Membrane <=> Mitochondrial Inner Membrane
PS(18:1(11Z)/20:4(8Z,11Z,14Z,17Z)): Endoplasmic Reticulum Membrane => Mitochondrial Inner Membrane
PE(18:1(11Z)/20:4(8Z,11Z,14Z,17Z)): Endoplasmic Reticulum Membrane <=> Mitochondrial Inner Membrane
PS(18:1(11Z)/20:5(5Z,8Z,11Z,14Z,17Z)): Endoplasmic Reticulum Membrane => Mitochondrial Inner Membrane
PE(18:1(11Z)/20:5(5Z,8Z,11Z,14Z,17Z)): Endoplasmic Reticulum Membrane <=> Mitochondrial Inner Membrane
PS(18:1(11Z)/22:0): Endoplasmic Reticulum Membrane => Mitochondrial Inner Membrane
PE(18:1(11Z)/22:0): Endoplasmic Reticulum Membrane <=> Mitochondrial Inner Membrane
PS(18:1(11Z)/22:1(13Z)): Endoplasmic Reticulum Membrane => Mitochondrial Inner Membrane
PE(18:1(11Z)/22:1(13Z)): Endoplasmic Reticulum Membrane <=> Mitochondrial Inner Membrane
PS(18:1(11Z)/22:2(13Z,16Z)): Endoplasmic Reticulum Membrane => Mitochondrial Inner Membrane
PE(18:1(11Z)/22:2(13Z,16Z)): Endoplasmic Reticulum Membrane <=> Mitochondrial Inner Membrane
PS(18:1(11Z)/22:4(7Z,10Z,13Z,16Z)): Endoplasmic Reticulum Membrane => Mitochondrial Inner Membrane
PE(18:1(11Z)/22:4(7Z,10Z,13Z,16Z)): Endoplasmic Reticulum Membrane <=> Mitochondrial Inner Membrane
PS(18:1(11Z)/22:5(4Z,7Z,10Z,13Z,16Z)): Endoplasmic Reticulum Membrane => Mitochondrial Inner Membrane
PE(18:1(11Z)/22:5(4Z,7Z,10Z,13Z,16Z)): Endoplasmic Reticulum Membrane <=> Mitochondrial Inner Membrane
PS(18:1(11Z)/22:5(7Z,10Z,13Z,16Z,19Z)): Endoplasmic Reticulum Membrane => Mitochondrial Inner Membrane
PE(18:1(11Z)/22:5(7Z,10Z,13Z,16Z,19Z)): Endoplasmic Reticulum Membrane <=> Mitochondrial Inner Membrane
PS(18:1(11Z)/22:6(4Z,7Z,10Z,13Z,16Z,19Z)): Endoplasmic Reticulum Membrane => Mitochondrial Inner Membrane
PE(18:1(11Z)/22:6(4Z,7Z,10Z,13Z,16Z,19Z)): Endoplasmic Reticulum Membrane <=> Mitochondrial Inner Membrane
PS(18:1(11Z)/24:0): Endoplasmic Reticulum Membrane => Mitochondrial Inner Membrane
PE(18:1(11Z)/24:0): Endoplasmic Reticulum Membrane <=> Mitochondrial Inner Membrane
PS(18:1(11Z)/24:1(15Z)): Endoplasmic Reticulum Membrane => Mitochondrial Inner Membrane
PE(18:1(11Z)/24:1(15Z)): Endoplasmic Reticulum Membrane <=> Mitochondrial Inner Membrane
PS(18:1(9Z)/18:1(9Z)): Endoplasmic Reticulum Membrane => Mitochondrial Inner Membrane
PE(18:1(9Z)/18:1(9Z)): Endoplasmic Reticulum Membrane <=> Mitochondrial Inner Membrane
PS(18:1(9Z)/18:2(9Z,12Z)): Endoplasmic Reticulum Membrane => Mitochondrial Inner Membrane
PE(18:1(9Z)/18:2(9Z,12Z)): Endoplasmic Reticulum Membrane <=> Mitochondrial Inner Membrane
PS(18:1(9Z)/18:3(6Z,9Z,12Z)): Endoplasmic Reticulum Membrane => Mitochondrial Inner Membrane
PE(18:1(9Z)/18:3(6Z,9Z,12Z)): Endoplasmic Reticulum Membrane <=> Mitochondrial Inner Membrane